# BTBD2
Organism: Homo sapiens
Identifier: Q9BX70
Protein name: BTB/POZ domain-containing protein 2

Regulation collected from pathway and interaction resources:
1. TGFBR1 (TGF-beta receptor type-1) acts on BTBD2 [HPRD, PhosphoPoint; PMID 15761153]
2. Signalling regulators without a cited paper, each acts on BTBD2: TRIM24 [PhosphoPoint]
3. Binding partners, no direction known: BRD7 [HPRD, SPIKE; PMID 16169070]; BTBD1 [IntAct, SPIKE; PMID 12878161, 17145710]; CCDC90B [HPRD, SPIKE; PMID 16169070]; COPS6 [HINT, HPRD, IntAct, Lit-BM-17, SPIKE; PMID 19615732, 33961781, 16169070, 21145461, 26186194]; CRMP1 [HPRD, SPIKE; PMID 16169070]; CUL3 [HINT, HuRI, InnateDB, IntAct; PMID 17543862, 34591642, 21145461, 32296183]; EEF1A1 [HPRD, SPIKE; PMID 16169070]; ERG28 [HPRD, SPIKE; PMID 16169070]; GAPDH [HPRD, SPIKE; PMID 16169070, 16713569]; GBP2 [HPRD, SPIKE; PMID 16169070]; GDF9 [HPRD, SPIKE; PMID 16169070]; IGSF21 [HPRD, SPIKE; PMID 16169070, 17145710]; PTN [HPRD, SPIKE; PMID 16169070, 16713569]; SETDB1 [HPRD, SPIKE; PMID 16169070]; SMAD2 [HPRD, SPIKE; PMID 15231748]; TLE1 [HPRD, SPIKE; PMID 16169070]; TOP1 [HINT, HPRD, Lit-BM-17; PMID 11818025, 21092135]; TP53 [HPRD, Lit-BM-17, SPIKE; PMID 16169070, 16713569]; TRIM5 [HPRD, SPIKE; PMID 12878161, 17145710]; UBR1 [HPRD, SPIKE; PMID 16169070]; UNC119 [HPRD, SPIKE; PMID 16169070]

Intercellular roles and location: intracellular